Organism: Homo sapiens
Category: Metabolite Pathway / Disease

Description
Short Chain Acyl CoA Dehydrogenase Deficiency (SCAD Deficiency) is caused by mutation in the gene encoding short-chain acyl-CoA dehydrogenase, an enzyme which normally breaks down short chain fatty acids. SCADD causes accumulation of ammonia in blood; butyrylcarnitine(C4) in plasma; adipic acid, butyrylglycine, ethylmalonic acid; hexanoylglycine and methylsuccinic acid in urine. Symptoms include hypoglycemia, hypotonia, microcephaly, failure to thrive, lactic acidosis, peripheral neuropathy, and vomiting.

Reactions and transport
1. Lauroyl-CoA + electron-transfer flavoprotein => Reduced electron-transfer flavoprotein + (2E)-Tetradecenoyl-CoA; enzyme: Long-chain specific acyl-CoA dehydrogenase, mitochondrial (ACADL), Medium-chain specific acyl-CoA dehydrogenase, mitochondrial (ACADM); EC 1.3.8.7; in Mitochondrial Matrix
2. 3-Hydroxydodecanoyl-CoA => Water + (2E)-Tetradecenoyl-CoA; enzyme: Enoyl-CoA hydratase, mitochondrial (ECHS1); EC 4.2.1.17; in Mitochondrial Matrix
3. 3-Hydroxydodecanoyl-CoA + NAD <=> 3-Oxododecanoyl-CoA + NADH + Hydrogen Ion; enzyme: Trifunctional enzyme, mitochondrial (HADHA, HADHB); in Mitochondrial Matrix
4. Acetyl-CoA + Decanoyl-CoA => Coenzyme A + 3-Oxododecanoyl-CoA; enzyme: Acetyl-CoA acyltransferase (ACAA2); EC 2.3.1.16; in Mitochondrial Matrix
5. NAD + 3-Hydroxydecanoyl-CoA <=> 3-Oxodecanoyl-CoA + NADH + Hydrogen Ion; enzyme: Trifunctional enzyme, mitochondrial (HADHA, HADHB); in Mitochondrial Matrix
6. 3-Hydroxydecanoyl-CoA <=> (2E)-Decenoyl-CoA + Water; enzyme: Enoyl-CoA hydratase, mitochondrial (ECHS1); EC 4.2.1.17; in Mitochondrial Matrix
7. Acetyl-CoA + Octanoyl-CoA <=> Coenzyme A + 3-Oxodecanoyl-CoA; enzyme: Acetyl-CoA acyltransferase (ACAA2); EC 2.3.1.16; in Mitochondrial Matrix
8. 3-Hydroxyoctanoyl-CoA + NAD <=> NADH + 3-Oxooctanoyl-CoA + Hydrogen Ion; enzyme: Trifunctional enzyme, mitochondrial (HADHA, HADHB); in Mitochondrial Matrix
9. 3-Hydroxyoctanoyl-CoA <=> Water + (2E)-Octenoyl-CoA; enzyme: Enoyl-CoA hydratase, mitochondrial (ECHS1); EC 4.2.1.17; in Mitochondrial Matrix
10. Acetyl-CoA + Hexanoyl-CoA <=> Coenzyme A + 3-Oxooctanoyl-CoA; enzyme: Acetyl-CoA acyltransferase (ACAA2); EC 2.3.1.16; in Mitochondrial Matrix
11. 3-Hydroxyhexadecanoyl-CoA <=> (2E)-Hexadecenoyl-CoA + Water; enzyme: Enoyl-CoA hydratase, mitochondrial (ECHS1); EC 4.2.1.17; in Mitochondrial Matrix
12. Acetyl-CoA + Tetradecanoyl-CoA <=> Coenzyme A + 3-Oxohexadecanoyl-CoA; enzyme: Acetyl-CoA acyltransferase (ACAA2); EC 2.3.1.16; in Mitochondrial Matrix
13. 3-Hydroxyhexadecanoyl-CoA + NAD <=> 3-Oxohexadecanoyl-CoA + NADH + Hydrogen Ion; enzyme: Trifunctional enzyme, mitochondrial (HADHA, HADHB); in Mitochondrial Matrix
14. 3-Hydroxytetradecanoyl-CoA <=> Water + (2E)-Tetradecenoyl-CoA; enzyme: Enoyl-CoA hydratase, mitochondrial (ECHS1); EC 4.2.1.17; in Mitochondrial Matrix
15. Lauroyl-CoA + Acetyl-CoA => 3-Oxotetradecanoyl-CoA + Coenzyme A; enzyme: Acetyl-CoA acyltransferase (ACAA2); EC 2.3.1.16; in Mitochondrial Matrix
16. 3-Hydroxytetradecanoyl-CoA + NAD <=> 3-Oxotetradecanoyl-CoA + NADH + Hydrogen Ion; enzyme: Trifunctional enzyme, mitochondrial (HADHA, HADHB); in Mitochondrial Matrix
17. Glutaryl-CoA => Crotonoyl-CoA + Carbon dioxide; enzyme: Glutaryl-CoA dehydrogenase, mitochondrial (GCDH); EC 1.3.8.6; in Mitochondrial Matrix
18. Octanoyl-CoA + electron-transfer flavoprotein => Reduced electron-transfer flavoprotein + (2E)-Octenoyl-CoA; enzyme: Long-chain specific acyl-CoA dehydrogenase, mitochondrial (ACADL); EC 1.3.8.8; in Mitochondrial Matrix
19. Hexanoyl-CoA + electron-transfer flavoprotein => Reduced electron-transfer flavoprotein + (2E)-Hexenoyl-CoA; enzyme: Short/branched chain specific acyl-CoA dehydrogenase, mitochondrial (ACADSB), Short-chain specific acyl-CoA dehydrogenase, mitochondrial (ACADS), Long-chain specific acyl-CoA dehydrogenase, mitochondrial (ACADL), Medium-chain specific acyl-CoA dehydrogenase, mitochondrial (ACADM); EC 1.3.8.8; in Mitochondrial Matrix
20. electron-transfer flavoprotein + Decanoyl-CoA => (2E)-Decenoyl-CoA + Reduced electron-transfer flavoprotein; in Mitochondrial Matrix
21. Tetradecanoyl-CoA + electron-transfer flavoprotein => Reduced electron-transfer flavoprotein + (2E)-Tetradecenoyl-CoA; enzyme: Long-chain specific acyl-CoA dehydrogenase, mitochondrial (ACADL); EC 1.3.8.8; in Mitochondrial Matrix
22. Coenzyme A + Palmitic acid + Adenosine triphosphate => Adenosine monophosphate + Palmityl-CoA + Pyrophosphate; enzyme: Long-chain-fatty-acid--CoA ligase 1 (ACSL1); EC 6.2.1.3; in Mitochondrial Outer Membrane
23. electron-transfer flavoprotein [Mitochondrial Inner Membrane] + Palmityl-CoA [Mitochondrial Inner Membrane] => (2E)-Hexadecenoyl-CoA [Mitochondrial Matrix] + Reduced electron-transfer flavoprotein [Mitochondrial Matrix]; enzyme: Medium-chain specific acyl-CoA dehydrogenase, mitochondrial (ACADM) in Mitochondrial Matrix, Very long-chain specific acyl-CoA dehydrogenase, mitochondrial (ACADVL) in Mitochondrial Inner Membrane; EC 1.3.8.9
24. L-Carnitine + Palmityl-CoA <=> L-Palmitoylcarnitine + Coenzyme A; enzyme: Carnitine O-palmitoyltransferase 2, mitochondrial (CPT2), Carnitine O-palmitoyltransferase 1 (CPT1A) in Mitochondrial Outer Membrane; EC 2.3.1.21; in Mitochondrial Inner Membrane
25. Transport: L-Palmitoylcarnitine [Cytoplasm] => L-Palmitoylcarnitine [Mitochondrial Matrix]
26. 3-Hydroxybutyryl-CoA + NAD <=> Acetoacetyl-CoA + NADH + Hydrogen Ion; enzyme: Trifunctional enzyme, mitochondrial (HADHA, HADHB); in Mitochondrial Matrix
27. 3-Hydroxyhexanoyl-CoA <=> Water + (2E)-Hexenoyl-CoA; enzyme: Enoyl-CoA hydratase, mitochondrial (ECHS1); EC 4.2.1.17; in Mitochondrial Matrix
28. Acetyl-CoA + Butyryl-CoA => 3-Oxohexanoyl-CoA + Coenzyme A; enzyme: Acetyl-CoA acyltransferase (ACAA2); EC 2.3.1.16; in Mitochondrial Matrix
29. 3-Hydroxyhexanoyl-CoA + NAD <=> 3-Oxohexanoyl-CoA + NADH + Hydrogen Ion; enzyme: Trifunctional enzyme, mitochondrial (HADHA, HADHB); in Mitochondrial Matrix
30. electron-transfer flavoprotein + Butyryl-CoA <=> Crotonoyl-CoA + Reduced electron-transfer flavoprotein; enzyme: Medium-chain specific acyl-CoA dehydrogenase, mitochondrial (ACADM), Long-chain specific acyl-CoA dehydrogenase, mitochondrial (ACADL), Short/branched chain specific acyl-CoA dehydrogenase, mitochondrial (ACADSB); EC 1.3.8.8; in Mitochondrial Matrix
31. 3-Hydroxybutyryl-CoA <=> Crotonoyl-CoA + Water; enzyme: Enoyl-CoA hydratase, mitochondrial (ECHS1); EC 4.2.1.17; in Mitochondrial Matrix
32. 2 Acetyl-CoA <=> Acetoacetyl-CoA + Coenzyme A; enzyme: Acetyl-CoA acetyltransferase, mitochondrial (ACAT1); EC 2.3.1.9; in Mitochondrial Matrix

Linked pathways
Glycerolipid Metabolism (SMP0000039) via Palmitic acid; Fatty Acid Elongation in Mitochondria (SMP0000054) via Palmitic acid; Phospholipid Biosynthesis (SMP0000025) via Palmitic acid

Proteins
Trifunctional enzyme subunit alpha, mitochondrial (HADHA, P40939); Enoyl-CoA hydratase, mitochondrial (ECHS1, P30084); Medium-chain specific acyl-CoA dehydrogenase, mitochondrial (ACADM, P11310); Short-chain specific acyl-CoA dehydrogenase, mitochondrial (ACADS, P16219); 3-ketoacyl-CoA thiolase, mitochondrial (ACAA2, P42765); Acetyl-CoA acetyltransferase, mitochondrial (ACAT1, P24752); Carnitine O-palmitoyltransferase 1, liver isoform (CPT1A, P50416); Carnitine O-palmitoyltransferase 2, mitochondrial (CPT2, P23786); Long-chain-fatty-acid--CoA ligase 1 (ACSL1, P33121); Short/branched chain specific acyl-CoA dehydrogenase, mitochondrial (ACADSB, P45954); Trifunctional enzyme subunit beta, mitochondrial (HADHB, P55084); Very long-chain specific acyl-CoA dehydrogenase, mitochondrial (ACADVL, P49748); Glutaryl-CoA dehydrogenase, mitochondrial (GCDH, Q92947); Long-chain specific acyl-CoA dehydrogenase, mitochondrial (ACADL, P28330)

Metabolites
(2E)-Decenoyl-CoA; (2E)-Hexadecenoyl-CoA; (2E)-Hexenoyl-CoA; (2E)-Octenoyl-CoA; (2E)-Tetradecenoyl-CoA; 3-Hydroxybutyryl-CoA; 3-Hydroxydecanoyl-CoA; 3-Hydroxydodecanoyl-CoA; 3-Hydroxyhexadecanoyl-CoA; 3-Hydroxyhexanoyl-CoA; 3-Hydroxyoctanoyl-CoA; 3-Hydroxytetradecanoyl-CoA; 3-Oxodecanoyl-CoA; 3-Oxododecanoyl-CoA; 3-Oxohexadecanoyl-CoA; 3-Oxohexanoyl-CoA; 3-Oxooctanoyl-CoA; 3-Oxotetradecanoyl-CoA; Acetoacetyl-CoA; Acetyl-CoA; Adenosine monophosphate; Adenosine triphosphate; Butyryl-CoA; Carbon dioxide; Coenzyme A; Crotonoyl-CoA; Decanoyl-CoA; Glutaryl-CoA; Hexanoyl-CoA; Hydrogen Ion; L-Carnitine; L-Palmitoylcarnitine; Lauroyl-CoA; NAD; NADH; Octanoyl-CoA; Palmitic acid; Palmityl-CoA; Pyrophosphate; Reduced electron-transfer flavoprotein; Tetradecanoyl-CoA; Water; electron-transfer flavoprotein

References
PMID 1635815, PMID 7776094, PMID 11134486, PMID 2808706, PMID 21938826, PMID 19047759, PMID 9600456, PMID 1988962, PMID 1961767, PMID 9073515, PMID 25125611, PMID 26000322, PMID 8135828, PMID 7918661

Pathway: Short-Chain Acyl-CoA Dehydrogenase Deficiency (SCAD Deficiency) (SMP0000235, PW000108)